FSTL3 (follistatin-like 3 (secreted glycoprotein))
Signalling relations curated in SPIKE. Organism: Homo sapiens.

- Upstream: MYC inhibits (-) FSTL3 by transcription regulation. MYC putative target genes [Zeller 2006, PMID 17093053]
- Interacts with: ADAM8 [PMID 15574124]